MNXR180485: Indole-3-glycerol Phosphate Synthase

Reaction: CO2 + (1S,2R)-1-C-(indol-3-yl)glycerol 3-phosphate + H2O = -(o-carboxyphenylamino)-1'-deoxyribulose-5'-phosphate
Not balanced or not checked.
Compounds:
- CO2 (MNXM13; chebi:16526), CO2, charge 0, SMILES O=C=O
- (1S,2R)-1-C-(indol-3-yl)glycerol 3-phosphate (MNXM730763; chebi:58866), C11H12NO6P, charge -2, SMILES O=P([O-])([O-])OC[C@@H](O)[C@@H](O)C1=CNC2=C1C=CC=C2
- H2O (WATER; mnx:WATER), H2O, charge 0, SMILES [H]O[H]
- -(o-carboxyphenylamino)-1'-deoxyribulose-5'-phosphate (MNXM174272; seedM:cpd29977)
EC numbers: 4.1.1.48 (indole-3-glycerol-phosphate synthase)

The same reaction in each source database:
- ModelSEED rxn33993 (Indole-3-glycerol Phosphate Synthase; JM_Cre_377): -(o-carboxyphenylamino)-1'-deoxyribulose-5'-phosphate = H2O + CO2 + Indoleglycerol phosphate
